snrnp70 (ZFIN:ZDB-GENE-040825-2)
GO-CAM causal activity model. Organism: Danio rerio.

Annotated activities:
- snrnp70 acts causally upstream of or within hematopoietic stem cell differentiation [PMID 19332767]